Pathway figure: Proposed signaling pathways of H2S in cardioprotection: representation of the putative cascade of reactions triggered by molecular H2S
Paper: Physiological and pharmacological features of the novel gasotransmitter: Hydrogen sulfide. Daniele Mancardi, et al. Biochim Biophys Acta. ;1787(7):864-872. PMC3538351, Fig. 2

Caption: Proposed signaling pathways of H2S in cardioprotection: representation of the putative cascade of reactions triggered by molecular H2S. The yellow solid line indicates the direct inhibitory pathway to the β-adrenergic receptors and the dashed yellow line indicates the indirect inhibitory action on L-type Ca2+ channels. Red lines: direct activation of membrane and mitochondrial KATP channels with consequent activation/translocation of PKC. Black lines represent mechanism of early and late cardioprotection (SWOP). NCX: Na+/Ca2+ exchanger. SERCA: Sarco/Endoplasmatic Reticulum Ca2+-ATPase. RyR: Ryanodine Receptor. PKC: Protein Kinase C. PKA: Protein Kinase A. AC: Adelynate Cyclase. ROS: Reactive Oxygen Species. ETC: electron transport chain. mPTP: mitochondrial Permeability Transition Pore. SWOP: second window of protection.Mancardi et al.
